Text mining of the figure suggests these Homo sapiens genes: RHCG, RHAG, RHBG, CAT, EEF2, EEF2K

Caption: Effects of ammonia nitrogen stress on ammonia excretion and transformation of Chinese perch. Red arrows indicate an increase in enzyme activity and the expression levels of related genes in the pathway. Blue arrows represent a decrease in enzyme activity and the expression levels of related genes in the pathway. All the abbreviations in the figure can be found in the abbreviated list at the end of the text
Paper: Chronic Ammonia Stress in Chinese Perch (Siniperca chuatsi): Oxidative Response, Nitrogen Metabolism, and Multi-Enzyme-Mediated Molecular Detoxification Defense Mechanisms. Yan Li, et al. Antioxidants (Basel). 2025 Jul;14(7). PMC12291887, F7
Pathway figure: Ammonia nitrogen stress on ammonia excretion and transformation of Chinese perch
